Aromatic compound metabolism: steps and enzymes across species

Class: Aromatic compound metabolism. Curated in 25 organisms.

Members:
- Hydroxyquinol 1,2-dioxygenase (EC 1.13.11.37), 4 proteins: benzene-1,2,4-triol + O2 = maleylacetate + 2 H(+)
- Gamma-resorcylate decarboxylase (EC 4.1.1.103), 4 proteins: 2,6-dihydroxybenzoate + H(+) = resorcinol + CO2; 2,3-dihydroxybenzoate + H(+) = catechol + CO2
- Hydroxycinnamoyl CoA quinate transferase (EC 2.3.1.-, 2.3.1.324), 2 proteins: L-quinate + (E)-caffeoyl-CoA = chlorogenate + CoA; 2 chlorogenate = 3,5-di-O-caffeoyl quinate + L-quinate
- Styrene monooxygenase StyA (EC 1.14.14.11), 2 proteins: styrene + FADH2 + O2 = (S)-styrene oxide + FAD + H2O + H(+)
- Benzaldehyde dehydrogenase, mitochondrial (EC 1.2.1.28, 1.2.1.39, 1.2.1.3), 1 protein: an aldehyde + NAD(+) + H2O = a carboxylate + NADH + 2 H(+); acetaldehyde + NAD(+) + H2O = acetate + NADH + 2 H(+); benzaldehyde + NAD(+) + H2O = benzoate + NADH + 2 H(+); 2-phenylacetaldehyde + NAD(+) + H2O = 2-phenylacetate + NADH + 2 H(+)
- Bergaptol O-methyltransferase (EC 2.1.1.69), 1 protein: bergaptol + S-adenosyl-L-methionine = bergapten + S-adenosyl-L-homocysteine
- Esculetin O-methyltransferase (EC 2.1.1.-, 2.1.1.69, 2.1.1.70), 1 protein: bergaptol + S-adenosyl-L-methionine = bergapten + S-adenosyl-L-homocysteine; xanthotoxol + S-adenosyl-L-methionine = xanthotoxin + S-adenosyl-L-homocysteine + H(+); esculetin + S-adenosyl-L-methionine = isoscopoletin + S-adenosyl-L-homocysteine + H(+); esculetin + S-adenosyl-L-methionine = scopoletin + S-adenosyl-L-homocysteine + H(+)
- S-adenosyl-L-methionine:benzoic acid/salicylic acid carboxyl methyltransferase 1 (EC 2.1.1.273, 2.1.1.274), 1 protein: benzoate + S-adenosyl-L-methionine = methyl benzoate + S-adenosyl-L-homocysteine; salicylate + S-adenosyl-L-methionine = methyl salicylate + S-adenosyl-L-homocysteine
- S-adenosyl-L-methionine:benzoic acid/salicylic acid carboxyl methyltransferase 2 (EC 2.1.1.273, 2.1.1.274), 1 protein: benzoate + S-adenosyl-L-methionine = methyl benzoate + S-adenosyl-L-homocysteine; salicylate + S-adenosyl-L-methionine = methyl salicylate + S-adenosyl-L-homocysteine
- S-adenosyl-L-methionine:benzoic acid/salicylic acid carboxyl methyltransferase 3 (EC 2.1.1.273), 1 protein: benzoate + S-adenosyl-L-methionine = methyl benzoate + S-adenosyl-L-homocysteine
- 3-ketoacyl CoA thiolase 1, peroxisomal (EC 2.3.1.16), 1 protein: an acyl-CoA + acetyl-CoA = a 3-oxoacyl-CoA + CoA
- Piperic acid--CoA ligase (EC 6.2.1.-), 1 protein: a carboxylate + ATP + CoA = an acyl-CoA + AMP + diphosphate; (E,E)-piperate + ATP + CoA = (E,E)-piperoyl-CoA + AMP + diphosphate; (E,E)-piperate + ATP + H(+) = (E,E)-piperoyl-AMP + diphosphate; (E,E)-piperoyl-AMP + CoA = (E,E)-piperoyl-CoA + AMP + H(+)
- NADPH--cytochrome P450 reductase (EC 1.6.2.4), 1 protein: 2 oxidized [cytochrome P450] + NADPH = 2 reduced [cytochrome P450] + NADP(+) + H(+)
- Piperic acid synthase CYP719A37 (EC 1.14.19.-), 1 protein: (E,E)-feruperate + reduced [NADPH--hemoprotein reductase] + O2 = (E,E)-piperate + oxidized [NADPH--hemoprotein reductase] + 2 H2O + H(+)
- Piperamide synthase (EC 2.3.1.-, 2.3.1.145), 1 protein: piperidine + (E,E)-piperoyl-CoA = piperine + CoA + H(+)
- Piperine synthase (EC 2.3.1.145), 1 protein: piperidine + (E,E)-piperoyl-CoA = piperine + CoA + H(+); pyrrolidine + (E,E)-piperoyl-CoA = piperyline + CoA + H(+); (E,E)-piperoyl-CoA + 2-methylpropan-1-amine = (E,E)-piperlonguminine + CoA + H(+)
- Cytochrome P450 monooxygenase 76AD131 (EC 1.14.-.-), 1 protein: tyramine + reduced [NADPH--hemoprotein reductase] + O2 = dopamine + oxidized [NADPH--hemoprotein reductase] + H2O + H(+); 3-methoxytyramine + reduced [NADPH--hemoprotein reductase] + O2 = 3,4-dihydroxy-5-methoxyphenethylamine + oxidized [NADPH--hemoprotein reductase] + H2O + H(+)
- Cytochrome P450 monooxygenase 76AD94 (EC 1.14.-.-), 1 protein: L-tyrosine + reduced [NADPH--hemoprotein reductase] + O2 = L-dopa + oxidized [NADPH--hemoprotein reductase] + H2O + H(+)
- N-methyltransferase (EC 2.1.1.27), 1 protein: 3-methoxytyramine + S-adenosyl-L-methionine = N-methyl-3-methoxytyramine + S-adenosyl-L-homocysteine + H(+); mescaline + S-adenosyl-L-methionine = N-methylmescaline + S-adenosyl-L-homocysteine + H(+); tyramine + S-adenosyl-L-methionine = N-methyltyramine + S-adenosyl-L-homocysteine + H(+); 4-hydroxy-3,5-dimethoxyphenethylamine + S-adenosyl-L-methionine = N-methyl-4-hydroxy-3,5-dimethoxyphenethylamine + S-adenosyl-L-homocysteine + H(+); 3-hydroxy-4,5-dimethoxyphenethylamine + S-adenosyl-L-methionine = N-methyl-3-hydroxy-4,5-dimethoxyphenethylamine + S-adenosyl-L-homocysteine + H(+)
- Tyramine N-methyltransferase 1 (EC 2.1.1.27), 1 protein: tyramine + S-adenosyl-L-methionine = N-methyltyramine + S-adenosyl-L-homocysteine + H(+); N-methyltyramine + S-adenosyl-L-methionine = hordenine + S-adenosyl-L-homocysteine + H(+); dopamine + S-adenosyl-L-methionine = N-methyl-dopamine + S-adenosyl-L-homocysteine + H(+); N-methyl-dopamine + S-adenosyl-L-methionine = N,N-dimethyldopamine + S-adenosyl-L-homocysteine + H(+); 3-methoxytyramine + S-adenosyl-L-methionine = N-methyl-3-methoxytyramine + S-adenosyl-L-homocysteine + H(+); N-methyl-3-methoxytyramine + S-adenosyl-L-methionine = N,N-dimethyl-3-methoxytyramine + S-adenosyl-L-homocysteine + H(+); 3,4-dihydroxy-5-methoxyphenethylamine + S-adenosyl-L-methionine = N-methyl-3,4-dihydroxy-5-methoxyphenethylamine + S-adenosyl-L-homocysteine + H(+); N-methyl-3,4-dihydroxy-5-methoxyphenethylamine + S-adenosyl-L-methionine = N,N-dimethyl-3,4-dihydroxy-5-methoxyphenethylamine + S-adenosyl-L-homocysteine + H(+); 3-hydroxy-4,5-dimethoxyphenethylamine + S-adenosyl-L-methionine = N-methyl-3-hydroxy-4,5-dimethoxyphenethylamine + S-adenosyl-L-homocysteine + H(+); N-methyl-3-hydroxy-4,5-dimethoxyphenethylamine + S-adenosyl-L-methionine = N,N-dimethyl-3-hydroxy-4,5-dimethoxyphenethylamine + S-adenosyl-L-homocysteine + H(+); 4-hydroxy-3,5-dimethoxyphenethylamine + S-adenosyl-L-methionine = N-methyl-4-hydroxy-3,5-dimethoxyphenethylamine + S-adenosyl-L-homocysteine + H(+); N-methyl-4-hydroxy-3,5-dimethoxyphenethylamine + S-adenosyl-L-methionine = N,N-dimethyl-4-hydroxy-3,5-dimethoxyphenethylamine + S-adenosyl-L-homocysteine + H(+); mescaline + S-adenosyl-L-methionine = N-methylmescaline + S-adenosyl-L-homocysteine + H(+); N-methylmescaline + S-adenosyl-L-methionine = N,N-dimethylmescaline + S-adenosyl-L-homocysteine + H(+)
- O-methyltransferase 1 (EC 2.1.1.-), 1 protein: dopamine + S-adenosyl-L-methionine = 3-methoxytyramine + S-adenosyl-L-homocysteine + H(+); 3,4-dihydroxy-5-methoxyphenethylamine + S-adenosyl-L-methionine = 4-hydroxy-3,5-dimethoxyphenethylamine + S-adenosyl-L-homocysteine + H(+)
- O-methyltransferase 10 (EC 2.1.1.-), 1 protein: dopamine + S-adenosyl-L-methionine = 4-methoxytyramine + S-adenosyl-L-homocysteine + H(+); 3,4-dihydroxy-5-methoxyphenethylamine + S-adenosyl-L-methionine = 3-hydroxy-4,5-dimethoxyphenethylamine + S-adenosyl-L-homocysteine + H(+); 3-hydroxy-4,5-dimethoxyphenethylamine + S-adenosyl-L-methionine = mescaline + S-adenosyl-L-homocysteine + H(+); 4-hydroxy-3,5-dimethoxyphenethylamine + S-adenosyl-L-methionine = mescaline + S-adenosyl-L-homocysteine + H(+)
- O-methyltransferase 11 (EC 2.1.1.-), 1 protein: dopamine + S-adenosyl-L-methionine = 4-methoxytyramine + S-adenosyl-L-homocysteine + H(+); 3,4-dihydroxy-5-methoxyphenethylamine + S-adenosyl-L-methionine = 3-hydroxy-4,5-dimethoxyphenethylamine + S-adenosyl-L-homocysteine + H(+); 3-hydroxy-4,5-dimethoxyphenethylamine + S-adenosyl-L-methionine = mescaline + S-adenosyl-L-homocysteine + H(+); 4-hydroxy-3,5-dimethoxyphenethylamine + S-adenosyl-L-methionine = mescaline + S-adenosyl-L-homocysteine + H(+)
- O-methyltransferase 12 (EC 2.1.1.-), 1 protein: 4-hydroxy-3,5-dimethoxyphenethylamine + S-adenosyl-L-methionine = mescaline + S-adenosyl-L-homocysteine + H(+); dopamine + S-adenosyl-L-methionine = 4-methoxytyramine + S-adenosyl-L-homocysteine + H(+); 3,4-dihydroxy-5-methoxyphenethylamine + S-adenosyl-L-methionine = 3-hydroxy-4,5-dimethoxyphenethylamine + S-adenosyl-L-homocysteine + H(+); N-methyl-4-hydroxy-3,5-dimethoxyphenethylamine + S-adenosyl-L-methionine = N-methylmescaline + S-adenosyl-L-homocysteine + H(+)
- O-methyltransferase 13 (EC 2.1.1.-), 1 protein: dopamine + S-adenosyl-L-methionine = 3-methoxytyramine + S-adenosyl-L-homocysteine + H(+); 3,4-dihydroxy-5-methoxyphenethylamine + S-adenosyl-L-methionine = 4-hydroxy-3,5-dimethoxyphenethylamine + S-adenosyl-L-homocysteine + H(+)
- O-methyltransferase 16 (EC 2.1.1.-), 1 protein: dopamine + S-adenosyl-L-methionine = 4-methoxytyramine + S-adenosyl-L-homocysteine + H(+)
- O-methyltransferase 5 (EC 2.1.1.-), 1 protein: dopamine + S-adenosyl-L-methionine = 3-methoxytyramine + S-adenosyl-L-homocysteine + H(+); 3,4-dihydroxy-5-methoxyphenethylamine + S-adenosyl-L-methionine = 4-hydroxy-3,5-dimethoxyphenethylamine + S-adenosyl-L-homocysteine + H(+)
- L-tyrosine/L-DOPA decarboxylase 2 (EC 4.1.1.25, 4.1.1.28), 1 protein: L-tyrosine + H(+) = tyramine + CO2; L-dopa + H(+) = dopamine + CO2
- 2,3-dihydroxybenzoate 3,4-dioxygenase (EC 1.13.11.14), 1 protein: 2,3-dihydroxybenzoate + O2 = 2-hydroxy-3-(3-oxoprop-1-enyl)but-2-enedioate + H(+); 2,3-dihydroxy-p-cumate + O2 = 3-carboxy-2-hydroxy-7-methyl-6-oxo-(2Z,4Z)-octadienoate + H(+)
- 3,6-dihydroxypyridine-2,5-dione hydrolase (EC 3.5.99.-), 1 protein
- 3,5,6-trichloropyridin-2-ol monooxygenase (EC 1.14.14.172), 1 protein: 3,5,6-trichloropyridin-2-ol + FADH2 + O2 = 3,6-dichloropyridine-2,5-dione + FAD + chloride + H2O + 2 H(+); 3,6-dichloropyridine-2,5-diol + FADH2 + O2 = 6-chloro-3-hydroxypyridine-2,5-dione + FAD + chloride + H2O + 2 H(+); 6-chloropyridine-2,3,5-triol + FADH2 + O2 = 3,6-dihydroxypyridine-2,5-dione + FAD + chloride + H2O + 3 H(+)
- Fructose-bisphosphate aldolase/6-deoxy-5-ketofructose 1-phosphate synthase (EC 2.2.1.11, 4.1.2.13), 1 protein: beta-D-fructose 1,6-bisphosphate = D-glyceraldehyde 3-phosphate + dihydroxyacetone phosphate; beta-D-fructose 1,6-bisphosphate + methylglyoxal = 1-deoxy-D-threo-hexo-2,5-diulose 6-phosphate + D-glyceraldehyde 3-phosphate; beta-D-fructose 1-phosphate + methylglyoxal = 1-deoxy-D-threo-hexo-2,5-diulose 6-phosphate + D-glyceraldehyde
- Fluoren-9-ol dehydrogenase (EC 1.1.1.256), 1 protein: 9H-fluoren-9-ol + NADP(+) = 9H-fluoren-9-one + NADPH + H(+); 9H-fluoren-9-ol + NAD(+) = 9H-fluoren-9-one + NADH + H(+)
- Aromatic O-demethylase, cytochrome P450 subunit (EC 1.14.14.-), 1 protein: guaiacol + reduced [NADH--hemoprotein reductase] + O2 = oxidized [NADH--hemoprotein reductase] + catechol + formaldehyde + H2O + H(+); 3-methoxycatechol + reduced [NADH--hemoprotein reductase] + O2 = 1,2,3-trihydroxybenzene + oxidized [NADH--hemoprotein reductase] + formaldehyde + H2O + H(+); anisole + reduced [NADH--hemoprotein reductase] + O2 = oxidized [NADH--hemoprotein reductase] + phenol + formaldehyde + H2O + H(+); guaethol + reduced [NADH--hemoprotein reductase] + O2 = oxidized [NADH--hemoprotein reductase] + catechol + acetaldehyde + H2O + H(+); 2-methylanisole + reduced [NADH--hemoprotein reductase] + O2 = 2-hydroxytoluene + oxidized [NADH--hemoprotein reductase] + formaldehyde + H2O + H(+)
- Aromatic O-demethylase, reductase subunit (EC 1.6.2.-), 1 protein: 2 oxidized [cytochrome P450] + NADH = 2 reduced [cytochrome P450] + NAD(+) + H(+)
- FADH(2)-dependent resorcinol hydroxylase, oxygenase component (EC 1.14.14.27), 1 protein: resorcinol + FADH2 + O2 = benzene-1,2,4-triol + FAD + H2O + H(+)
- Maleylacetate reductase (EC 1.3.1.32), 1 protein: 3-oxoadipate + NAD(+) = maleylacetate + NADH + H(+)
- FADH(2)-dependent resorcinol hydroxylase, reductase component (EC 1.5.1.37), 1 protein: FADH2 + NAD(+) = FAD + NADH + 2 H(+)
- NADPH-dependent resorcinol 4-hydroxylase (EC 1.14.13.219), 1 protein: resorcinol + NADPH + O2 + H(+) = benzene-1,2,4-triol + NADP(+) + H2O
- Isophthalyl-CoA decarboxylase (EC 4.1.1.118), 1 protein: isophthalyl-CoA + H(+) = benzoyl-CoA + CO2
- Isophthalate--CoA ligase (EC 6.2.1.58), 1 protein: isophthalate + ATP + CoA = isophthalyl-CoA + AMP + diphosphate
- 4-nitrophenol 4-monooxygenase/4-nitrocatechol 2-monooxygenase, oxygenase component (EC 1.14.13.166, 1.14.13.29), 1 protein: 4-nitrophenol + NADH + O2 + H(+) = 4-nitrocatechol + NAD(+) + H2O; 4-nitrocatechol + NADPH + O2 = 2-hydroxy-1,4-benzoquinone + nitrite + NADP(+) + H2O; 4-nitrocatechol + NADH + O2 = 2-hydroxy-1,4-benzoquinone + nitrite + NAD(+) + H2O
- 4-nitrophenol 4-monooxygenase/4-nitrocatechol 2-monooxygenase, reductase component (EC 1.14.13.166, 1.14.13.29), 1 protein: 4-nitrophenol + NADH + O2 + H(+) = 4-nitrocatechol + NAD(+) + H2O; 4-nitrocatechol + NADPH + O2 = 2-hydroxy-1,4-benzoquinone + nitrite + NADP(+) + H2O; 4-nitrocatechol + NADH + O2 = 2-hydroxy-1,4-benzoquinone + nitrite + NAD(+) + H2O
- Daphnetin O-methyltransferase 1 (EC 2.1.1.-), 1 protein: 7,8-dihydroxycoumarin + S-adenosyl-L-methionine = 7-hydroxy-8-methoxycoumarin + S-adenosyl-L-homocysteine + H(+)
- 2-nitrophenol 2-monooxygenase (EC 1.14.13.31), 1 protein: 2-nitrophenol + 2 NADPH + O2 + 2 H(+) = catechol + nitrite + 2 NADP(+) + H2O
- Probable ortho-benzoquinone reductase (EC 1.-.-.-), 1 protein
- Catechol 1,2-dioxygenase (EC 1.13.11.1), 1 protein: catechol + O2 = cis,cis-muconate + 2 H(+)
- NADH-dependent flavin reductase StyB (EC 1.5.1.36), 1 protein: a reduced flavin + NAD(+) = an oxidized flavin + NADH + 2 H(+)
- Styrene-oxide isomerase (EC 5.3.99.7), 1 protein: styrene oxide = 2-phenylacetaldehyde
- Phenylacetaldehyde dehydrogenase (EC 1.2.1.39), 1 protein: 2-phenylacetaldehyde + NAD(+) + H2O = 2-phenylacetate + NADH + 2 H(+)
- 2,4,6-trichlorophenol monooxygenase (EC 1.14.14.173), 1 protein: 2,4,6-trichlorophenol + FADH2 + O2 = 2-chloro-6-hydroxy-1,4-benzoquinone + FAD + 2 chloride + 3 H(+); 2,4,6-trichlorophenol + FADH2 + O2 = 2,6-dichlorobenzoquinone + FAD + chloride + H2O + H(+); 2,6-dichlorobenzoquinone + H2O = 2-chloro-6-hydroxy-1,4-benzoquinone + chloride + 2 H(+)
- 6-chlorohydroxyquinol 1,2-dioxygenase (EC 1.13.11.-), 1 protein
- Chlorobenzene dioxygenase subunit alpha (EC 1.14.12.26), 1 protein: chlorobenzene + NADH + O2 + H(+) = (1R,2R)-3-chlorocyclohexa-3,5-diene-1,2-diol + NAD(+)
- Chlorobenzene dioxygenase subunit beta (EC 1.14.12.26), 1 protein: chlorobenzene + NADH + O2 + H(+) = (1R,2R)-3-chlorocyclohexa-3,5-diene-1,2-diol + NAD(+)
- Chlorobenzene dioxygenase, ferredoxin component, 1 protein
- Chlorobenzene dioxygenase, ferredoxin reductase component (EC 1.18.1.3), 1 protein: 2 reduced [2Fe-2S]-[ferredoxin] + NAD(+) + H(+) = 2 oxidized [2Fe-2S]-[ferredoxin] + NADH
- Chlorobenzene dihydrodiol dehydrogenase (EC 1.3.1.119), 1 protein: (1R,2R)-3-chlorocyclohexa-3,5-diene-1,2-diol + NAD(+) = 3-chlorocatechol + NADH + H(+)
